# RICH1/AMOT polarity complex, Flag-Rich1 precipitated

Organism: Homo sapiens
Source: CORUM
Cell line: epithelium
Purification: anti tag coimmunoprecipitation; mass spectrometry studies of complexes
Reference: PMID 16678097

In an additional immunoblot the authors show that Par-3 and aPKC likely associate with Rich1 at lower levels than Pals1 and Patj since they were not identified by MS. The authors propose that Rich1 and Amot maintain TJ integrity by the coordinate regulation of Cdc42 and by linking specific components of the TJ to intracellular protein trafficking. Since the authors did not specify F-actin-capping protein subunit alpha , we used isoform CAPZA1 .

Subunits (8):
- AMOT (angiomotin): Angiomotin
- ARHGAP17 (Rho GTPase activating protein 17): Rho GTPase-activating protein 17
- CAPZA1 (capping actin protein of muscle Z-line subunit alpha 1): F-actin-capping protein subunit alpha-1
- CAPZB (capping actin protein of muscle Z-line subunit beta): F-actin-capping protein subunit beta
- CD2AP (CD2 associated protein): CD2-associated protein
- PALS1 (protein associated with LIN7 1, MAGUK p55 family member): Protein PALS1
- PATJ (PATJ crumbs cell polarity complex component): InaD-like protein
- SH3KBP1 (SH3 domain containing kinase binding protein 1): SH3 domain-containing kinase-binding protein 1

Functions: GTPase activator activity; cell-cell junction assembly; protein localization; axis specification; cell junction; positive regulation of GTPase activity; anisotropic cell growth
